Pathway: Integrin Signaling
Organism: Homo sapiens
SIGNOR pathway: SIGNOR-IS

Integrins are not only adhesion receptors but also key regulators of cell signaling, integrating cues from the extracellular matrix (ECM) with intracellular pathways and receptor tyrosine kinases (RTKs). Upon binding to ECM components, integrins activate focal adhesion complexes and kinases such as FAK and SRC. This leads to the recruitment of adaptor proteins like GRB2, which connect integrin activation to major signaling cascades such as the RAS–MAPK pathway, promoting cell proliferation. Integrins also cooperate closely with RTKs by sharing signaling intermediates such as GAB1 and PI3K. For example, the recruitment of GAB1 can modulate RTK activity and enhance downstream PI3K–AKT signaling, supporting cell survival. At the same time, integrins regulate cytoskeletal organization and cell migration through SRC-dependent pathways, while influencing gene expression via MAPK signaling. Overall, integrins function as central hubs that coordinate signals from the cellular environment with growth factor pathways, ultimately controlling processes such as proliferation, survival, migration, and differentiation.

Causal relations, from stimulus to outcome:
1. ECM (stimulus) [extracellular] up-regulates A1/b1 integrin (complex) [receptor].
  Evidence (PMID 30889378; Homo sapiens): Upon binding to the extracellular matrix (ECM), the integrins organize the cytoskeleton and activate intracellular signaling, regulating complex cellular behaviors, including survival, proliferation, migration, and various cell fate transitions
2. ECM (stimulus) [extracellular] up-regulates Av/b3 integrin (complex) [receptor].
  Evidence (PMID 30889378; Homo sapiens): Upon binding to the extracellular matrix (ECM), the integrins organize the cytoskeleton and activate intracellular signaling, regulating complex cellular behaviors, including survival, proliferation, migration, and various cell fate transitions
3. ECM (stimulus) [extracellular] up-regulates A6/b1 integrin (complex) [receptor].
  Evidence (PMID 30889378; Homo sapiens): Upon binding to the extracellular matrix (ECM), the integrins organize the cytoskeleton and activate intracellular signaling, regulating complex cellular behaviors, including survival, proliferation, migration, and various cell fate transitions
4. ECM (stimulus) [extracellular] up-regulates A6/b4 integrin (complex) [receptor].
  Evidence (PMID 30889378; Homo sapiens): Upon binding to the extracellular matrix (ECM), the integrins organize the cytoskeleton and activate intracellular signaling, regulating complex cellular behaviors, including survival, proliferation, migration, and various cell fate transitions
5. RTKs (protein family: MUSK, EGFR, ERBB2, NTRK1, INSR, CSF1R, RET, IGF1R, MET, ROS1, PDGFRB, KIT, FGFR1, INSRR, PDGFRA, FLT1, EPHA1, FGFR2, ERBB3, FGFR4, FGFR3, EPHA2, EPHA3, EPHA8, EPHB2, LTK, AXL, RYK, TIE1, FLT4, KDR, FLT3, EPHB3, EPHA5, EPHB4, EPHB1, EPHA4, ROR1, ROR2, TEK, MST1R, TYRO3, DDR1, MERTK, PTK7, ERBB4, EPHA7, NTRK3, NTRK2, DDR2, AATK, LMTK2, EPHA6, ALK) [receptor] up-regulates the activity of ITGB4 [receptor] by phosphorylation.
  Evidence (PMID 30889378; Homo sapiens): The RTKs in turn induce phosphorylation of focal adhesion kinase (FAK) or the signaling domain of the b4 integrin. These elements recruit distinct subsets of signaling enzymes and adaptors, refining the specificity of individual partner RTKs.
6. RTKs (protein family) [receptor] up-regulates the activity of PI3K (complex) by binding.
  Evidence (PMID 17306385; Homo sapiens): Another phospholipid modifying signaling pathway activated by RTKs is the PI3K pathway. This heterodimeric enzyme comprises two subunits, the p85 regulatory subunit harboring two SH2 domains, and the p110 catalytic subunit. PI3K activation may be achieved by binding of its p85 regulatory subunit to an activated receptor. Alternatively, RTK signaling may activate the small G protein Ras, which in turn recruits PI3K to the plasma membrane and induces a stimulatory conformational change in the lipid kinase
7. RTKs (protein family) [receptor] up-regulates the activity of PTK2 by phosphorylation.
  Evidence (PMID 30889378; Homo sapiens): The RTKs in turn induce phosphorylation of focal adhesion kinase (FAK) or the signaling domain of the b4 integrin. These elements recruit distinct subsets of signaling enzymes and adaptors, refining the specificity of individual partner RTKs.
8. RTKs (protein family) [receptor] up-regulates the activity of A6/b4 integrin (complex) [receptor] by phosphorylation.
  Evidence (PMID 30889378; Homo sapiens): The RTKs in turn induce phosphorylation of focal adhesion kinase (FAK) or the signaling domain of the b4 integrin. These elements recruit distinct subsets of signaling enzymes and adaptors, refining the specificity of individual partner RTKs.
9. ITGB1BP1 (Integrin beta-1-binding protein 1) down-regulates the activity of A6/b1 integrin (complex) [receptor] by binding.
  Evidence (PMID 19118207; Homo sapiens): Integrins also bind to many PTBdomain-containing proteins (Calderwood et al., 2003) – including Dok1 and integrincytoplasmic-domain-associated protein 1 (ICAP1) – and these can compete with talin for binding to integrin and so can impair activation
10. ITGB1BP1 down-regulates the activity of Av/b3 integrin (complex) [receptor] by binding.
  Evidence (PMID 19118207; Homo sapiens): Integrins also bind to many PTBdomain-containing proteins (Calderwood et al., 2003) – including Dok1 and integrincytoplasmic-domain-associated protein 1 (ICAP1) – and these can compete with talin for binding to integrin and so can impair activation
11. ITGB1BP1 down-regulates the activity of ITGB1 [receptor] by binding.
  Evidence (PMID 19118207; Homo sapiens): Integrins also bind to many PTBdomain-containing proteins (Calderwood et al., 2003) – including Dok1 and integrincytoplasmic-domain-associated protein 1 (ICAP1) – and these can compete with talin for binding to integrin and so can impair activation
12. ITGB1BP1 down-regulates the activity of A1/b1 integrin (complex) [receptor] by binding.
  Evidence (PMID 19118207; Homo sapiens): Integrins also bind to many PTBdomain-containing proteins (Calderwood et al., 2003) – including Dok1 and integrincytoplasmic-domain-associated protein 1 (ICAP1) – and these can compete with talin for binding to integrin and so can impair activation
13. ITGB1BP1 down-regulates the activity of A6/b4 integrin (complex) [receptor] by binding.
  Evidence (PMID 19118207; Homo sapiens): Integrins also bind to many PTBdomain-containing proteins (Calderwood et al., 2003) – including Dok1 and integrincytoplasmic-domain-associated protein 1 (ICAP1) – and these can compete with talin for binding to integrin and so can impair activation
14. ITGB1BP1 down-regulates the activity of ITGB3 [receptor] by binding.
  Evidence (PMID 19118207; Homo sapiens): Integrins also bind to many PTBdomain-containing proteins (Calderwood et al., 2003) – including Dok1 and integrincytoplasmic-domain-associated protein 1 (ICAP1) – and these can compete with talin for binding to integrin and so can impair activation
15. ITGB1BP1 down-regulates the activity of ITGB4 [receptor] by binding.
  Evidence (PMID 19118207; Homo sapiens): Integrins also bind to many PTBdomain-containing proteins (Calderwood et al., 2003) – including Dok1 and integrincytoplasmic-domain-associated protein 1 (ICAP1) – and these can compete with talin for binding to integrin and so can impair activation
16. SRC (Proto-oncogene tyrosine-protein kinase Src) up-regulates PTK2 by phosphorylation at Tyr407 (IIDEEDTyTMPSTRD), Tyr861 (PIGNQHIyQPVGKPD), Tyr576 (RYMEDSTyYKASKGK), Tyr577 (YMEDSTYyKASKGKL), Tyr397 (SVSETDDyAEIIDEE).
  Evidence (PMID 15735019; Homo sapiens): Surprisingly, we found that expression of SrcMF or Src251 resulted in increased tyrosine phosphorylation of FAK on Tyr(407), Tyr(576), Tyr(577), and Tyr(861), which are considered to be Src kinase substrates
17. SRC down-regulates the activity of LATS1/2 (protein family) by phosphorylation.
  Evidence (PMID 30889378; Homo sapiens): SRC can directly phosphorylate and inhibit LATS
18. DOK1 (Docking protein 1) down-regulates the activity of A6/b4 integrin (complex) [receptor] by binding.
  Evidence (PMID 19118207; Homo sapiens): Integrins also bind to many PTBdomain-containing proteins (Calderwood et al., 2003) – including Dok1 and integrincytoplasmic-domain-associated protein 1 (ICAP1) – and these can compete with talin for binding to integrin and so can impair activation
19. DOK1 down-regulates the activity of A1/b1 integrin (complex) [receptor] by binding.
  Evidence (PMID 19118207; Homo sapiens): Integrins also bind to many PTBdomain-containing proteins (Calderwood et al., 2003) – including Dok1 and integrincytoplasmic-domain-associated protein 1 (ICAP1) – and these can compete with talin for binding to integrin and so can impair activation
20. DOK1 down-regulates the activity of ITGB3 [receptor] by binding.
  Evidence (PMID 19118207; Homo sapiens): Integrins also bind to many PTBdomain-containing proteins (Calderwood et al., 2003) – including Dok1 and integrincytoplasmic-domain-associated protein 1 (ICAP1) – and these can compete with talin for binding to integrin and so can impair activation
21. DOK1 down-regulates the activity of Av/b3 integrin (complex) [receptor] by binding.
  Evidence (PMID 19118207; Homo sapiens): Integrins also bind to many PTBdomain-containing proteins (Calderwood et al., 2003) – including Dok1 and integrincytoplasmic-domain-associated protein 1 (ICAP1) – and these can compete with talin for binding to integrin and so can impair activation
22. DOK1 down-regulates the activity of ITGB1 [receptor] by binding.
  Evidence (PMID 19118207; Homo sapiens): Integrins also bind to many PTBdomain-containing proteins (Calderwood et al., 2003) – including Dok1 and integrincytoplasmic-domain-associated protein 1 (ICAP1) – and these can compete with talin for binding to integrin and so can impair activation
23. DOK1 down-regulates the activity of ITGB4 [receptor] by binding.
  Evidence (PMID 19118207; Homo sapiens): Integrins also bind to many PTBdomain-containing proteins (Calderwood et al., 2003) – including Dok1 and integrincytoplasmic-domain-associated protein 1 (ICAP1) – and these can compete with talin for binding to integrin and so can impair activation
24. DOK1 down-regulates the activity of A6/b1 integrin (complex) [receptor] by binding.
  Evidence (PMID 19118207; Homo sapiens): Integrins also bind to many PTBdomain-containing proteins (Calderwood et al., 2003) – including Dok1 and integrincytoplasmic-domain-associated protein 1 (ICAP1) – and these can compete with talin for binding to integrin and so can impair activation
25. Kindlin (protein family: FERMT3, FERMT2, FERMT1) up-regulates the activity of A1/b1 integrin (complex) [receptor] by binding.
  Evidence (PMID 29544897; Homo sapiens): Kindlins bind with β-integrin cytoplasmic tails and execute broad biological functions including directed cell migration, proliferation, differentiation and survival.
26. Kindlin (protein family) up-regulates the activity of A6/b1 integrin (complex) [receptor] by binding.
  Evidence (PMID 29544897; Homo sapiens): Kindlins bind with β-integrin cytoplasmic tails and execute broad biological functions including directed cell migration, proliferation, differentiation and survival.
27. Kindlin (protein family) up-regulates the activity of Av/b3 integrin (complex) [receptor] by binding.
  Evidence (PMID 29544897; Homo sapiens): Kindlins bind with β-integrin cytoplasmic tails and execute broad biological functions including directed cell migration, proliferation, differentiation and survival.
28. Kindlin (protein family) up-regulates the activity of A6/b4 integrin (complex) [receptor] by binding.
  Evidence (PMID 29544897; Homo sapiens): Kindlins bind with β-integrin cytoplasmic tails and execute broad biological functions including directed cell migration, proliferation, differentiation and survival.
29. WWTR1 (WW domain-containing transcription regulator protein 1) [nuclear factor] down-regulates Apoptosis (phenotype) (indirect).
  Evidence (PMID 23075495; Homo sapiens): Yap and taz are two main downstream effectors of the hippo pathway, and they function as transcription co-activators to promote cell proliferation and inhibit apoptosis.
30. WWTR1 [nuclear factor] up-regulates Proliferation (phenotype) (indirect).
  Evidence (PMID 23075495; Homo sapiens): Yap and taz are two main downstream effectors of the hippo pathway, and they function as transcription co-activators to promote cell proliferation and inhibit apoptosis.
31. WWTR1 [nuclear factor] up-regulates the activity of TEAD (protein family) [nuclear factor] by binding.
  Evidence (PMID 23431053; Homo sapiens): YAP/TAZ do not contain intrinsic DNA-binding domains but instead bind to the promoters of target genes by interacting with DNA-binding transcription factors. YAP/TAZ mainly bind to the transcription factors TEAD1–4 to regulate genes involved in cell proliferation and cell death
32. ITGB3 (Integrin beta-3) [receptor] up-regulates the activity of PTK2 (indirect).
  Evidence (PMID 15688067; Homo sapiens): Focal adhesion kinase (FAK) is activated by growth factors and integrins during migration, and functions as a receptor-proximal regulator of cell motility. At contacts between cells and the extracellular matrix, FAK functions as an adaptor protein to recruit other focal contact proteins or their regulators, which affects the assembly or disassembly of focal contacts. Whereas it was first hypothesized that FAK might bind directly to the cytoplasmic tails of integrins, accumulated evidence supports an indirect association of FAK with integrins through binding to integrin-associated proteins such as paxillin and talin.
33. ITGB1 (Integrin beta-1) [receptor] up-regulates the activity of PTK2 (indirect).
  Evidence (PMID 15688067; Homo sapiens): Focal adhesion kinase (FAK) is activated by growth factors and integrins during migration, and functions as a receptor-proximal regulator of cell motility. At contacts between cells and the extracellular matrix, FAK functions as an adaptor protein to recruit other focal contact proteins or their regulators, which affects the assembly or disassembly of focal contacts. Whereas it was first hypothesized that FAK might bind directly to the cytoplasmic tails of integrins, accumulated evidence supports an indirect association of FAK with integrins through binding to integrin-associated proteins such as paxillin and talin.
34. ITGB4 (Integrin beta-4) [receptor] up-regulates PI3K (complex) by binding.
  Evidence (PMID 9428518; Homo sapiens): Stable expression of alpha6beta4 increased carcinoma invasion in a pi3k-dependent manner, and transient expression of a constitutively active pi3k increased invasion in the absence of alpha6beta4. Ligation of alpha6beta4 stimulated significantly more pi3k activity than ligation of beta1 integrins, establishing specificity among integrins for pi3k activation.
35. ITGB4 [receptor] up-regulates the activity of PTK2 (indirect).
  Evidence (PMID 15688067; Homo sapiens): Focal adhesion kinase (FAK) is activated by growth factors and integrins during migration, and functions as a receptor-proximal regulator of cell motility. At contacts between cells and the extracellular matrix, FAK functions as an adaptor protein to recruit other focal contact proteins or their regulators, which affects the assembly or disassembly of focal contacts. Whereas it was first hypothesized that FAK might bind directly to the cytoplasmic tails of integrins, accumulated evidence supports an indirect association of FAK with integrins through binding to integrin-associated proteins such as paxillin and talin.
36. A1/b1 integrin (complex: ITGB1, ITGA1) [receptor] up-regulates the activity of PTK2 (indirect).
  Evidence (PMID 15688067; Homo sapiens): Focal adhesion kinase (FAK) is activated by growth factors and integrins during migration, and functions as a receptor-proximal regulator of cell motility. At contacts between cells and the extracellular matrix, FAK functions as an adaptor protein to recruit other focal contact proteins or their regulators, which affects the assembly or disassembly of focal contacts. Whereas it was first hypothesized that FAK might bind directly to the cytoplasmic tails of integrins, accumulated evidence supports an indirect association of FAK with integrins through binding to integrin-associated proteins such as paxillin and talin.
37. A6/b1 integrin (complex: ITGB1, ITGA6) [receptor] up-regulates the activity of PTK2 (indirect).
  Evidence (PMID 15688067; Homo sapiens): Focal adhesion kinase (FAK) is activated by growth factors and integrins during migration, and functions as a receptor-proximal regulator of cell motility. At contacts between cells and the extracellular matrix, FAK functions as an adaptor protein to recruit other focal contact proteins or their regulators, which affects the assembly or disassembly of focal contacts. Whereas it was first hypothesized that FAK might bind directly to the cytoplasmic tails of integrins, accumulated evidence supports an indirect association of FAK with integrins through binding to integrin-associated proteins such as paxillin and talin.
38. A6/b4 integrin (complex: ITGB4, ITGA6) [receptor] up-regulates the activity of PTK2 (indirect).
  Evidence (PMID 15688067; Homo sapiens): Focal adhesion kinase (FAK) is activated by growth factors and integrins during migration, and functions as a receptor-proximal regulator of cell motility. At contacts between cells and the extracellular matrix, FAK functions as an adaptor protein to recruit other focal contact proteins or their regulators, which affects the assembly or disassembly of focal contacts. Whereas it was first hypothesized that FAK might bind directly to the cytoplasmic tails of integrins, accumulated evidence supports an indirect association of FAK with integrins through binding to integrin-associated proteins such as paxillin and talin.
39. A6/b4 integrin (complex) [receptor] up-regulates the activity of PI3K (complex) by binding.
  Evidence (PMID 9428518; Homo sapiens): Stable expression of alpha6beta4 increased carcinoma invasion in a pi3k-dependent manner, and transient expression of a constitutively active pi3k increased invasion in the absence of alpha6beta4. Ligation of alpha6beta4 stimulated significantly more pi3k activity than ligation of beta1 integrins, establishing specificity among integrins for pi3k activation.
40. Av/b3 integrin (complex: ITGB3, ITGAV) [receptor] up-regulates the activity of PTK2 (indirect).
  Evidence (PMID 15688067; Homo sapiens): Focal adhesion kinase (FAK) is activated by growth factors and integrins during migration, and functions as a receptor-proximal regulator of cell motility. At contacts between cells and the extracellular matrix, FAK functions as an adaptor protein to recruit other focal contact proteins or their regulators, which affects the assembly or disassembly of focal contacts. Whereas it was first hypothesized that FAK might bind directly to the cytoplasmic tails of integrins, accumulated evidence supports an indirect association of FAK with integrins through binding to integrin-associated proteins such as paxillin and talin.
41. PTK2 (Focal adhesion kinase 1) up-regulates the activity of PXN by binding.
  Evidence (PMID 15688067; Homo sapiens): Focal adhesion kinase (FAK) is activated by growth factors and integrins during migration, and functions as a receptor-proximal regulator of cell motility. At contacts between cells and the extracellular matrix, FAK functions as an adaptor protein to recruit other focal contact proteins or their regulators, which affects the assembly or disassembly of focal contacts. Whereas it was first hypothesized that FAK might bind directly to the cytoplasmic tails of integrins, accumulated evidence supports an indirect association of FAK with integrins through binding to integrin-associated proteins such as paxillin and talin.
42. PTK2 up-regulates the activity of TLN1 by binding.
  Evidence (PMID 15688067; Homo sapiens): Focal adhesion kinase (FAK) is activated by growth factors and integrins during migration, and functions as a receptor-proximal regulator of cell motility. At contacts between cells and the extracellular matrix, FAK functions as an adaptor protein to recruit other focal contact proteins or their regulators, which affects the assembly or disassembly of focal contacts. Whereas it was first hypothesized that FAK might bind directly to the cytoplasmic tails of integrins, accumulated evidence supports an indirect association of FAK with integrins through binding to integrin-associated proteins such as paxillin and talin.
43. PTK2 up-regulates the activity of GRB2 by binding.
  Evidence (PMID 15688067): Src-mediated phosphorylation of FAK at Tyr925 creates an SH2 binding site for the growth-factor-receptor-bound protein 2 (GRB2) adaptor protein, which leads to the activation of Ras and the extracellular signal-regulated kinase-2 (ERK2) cascade.
44. PI3K (complex: PIK3R1, PIK3CA) up-regulates the activity of AKT (protein family) by phosphorylation.
  Evidence (PMID 15526160; Homo sapiens): C-Kit promotes survival via PI3-kinase-dependent activation of Akt and phosphorylation of Bad, a pro-apoptotic molecule, at S136 in vivo.
45. LATS1/2 (protein family: LATS1, LATS2) down-regulates the activity of YAP1 [nuclear factor] by phosphorylation at Ser127 (PQHVRAHsSPASLQL).
  Evidence (PMID 22658639; Homo sapiens): In response to high cell densities, activated LATS1/2 phosphorylates the WW-domain containing transcriptional co-activators YAP at Ser127 and TAZ at Ser89, promoting 14-3-3 binding and thereby inhibiting their translocation into the nucleus.
46. PXN (Paxillin) up-regulates ILK by binding.
  Evidence (PMID 11304546; Homo sapiens, muscle, smooth muscle): Co-immunoprecipitation from fibroblasts confirmed that the association between paxillin and ilk occurs in vivo in both adherent cells and cells in suspension. [__] thus, paxillin binding is necessary for efficient focal adhesion targeting of ilk and may therefore impact the role of ilk in integrin-mediated signal transduction events.
47. GRB2 (Growth factor receptor-bound protein 2) up-regulates the activity of SOS1 by relocalization.
  Evidence (PMID 23452850; Mus musculus, embryonic cell line; GRB2 associated guanine nucleotide exchange factor Sos activates Ras through the exchange of GDP for GTP): Interaction domains of sos1/grb2 are finely tuned for cooperative control of embryonic stem cell fate.
  Evidence (PMID 8479541; Homo sapiens; GRB2 associated guanine nucleotide exchange factor Sos activates Ras through the exchange of GDP for GTP): Furthermore, our results indicate that the interaction domains of sos1 and grb2 have evolved so as to bind ligands not with maximal strength but with specificities and affinities that maintain cooperativity. Grb2 binds and activates sos, which then activates ras, and this activates p110 independently of p85.
48. TLN1 (Talin-1) up-regulates the activity of A6/b4 integrin (complex) [receptor] by binding.
  Evidence (PMID 19118207; Mus musculus, blood platelet): Over the past 10 years, the binding of talin to the cytoplasmic tail of integrin-β subunits has been established to have a key role in integrin activation. Binding of the phosphotyrosinebinding (PTB)-domain-like subdomain of the protein 4.1, ezrin, radixin, moesin (FERM) domain of talin to the conserved WxxxNP(I/L)Y motif of the β-integrin tail permits additional weaker interactions between talin and the membrane-proximal region of the tail that trigger integrin activation, probably through the disruption of inhibitory interactions between α- and β-subunit cytoplasmic tails.
49. TLN1 up-regulates the activity of ITGB3 [receptor] by binding.
  Evidence (PMID 19118207; Mus musculus): Over the past 10 years, the binding of talin to the cytoplasmic tail of integrin-β subunits has been established to have a key role in integrin activation. Binding of the phosphotyrosinebinding (PTB)-domain-like subdomain of the protein 4.1, ezrin, radixin, moesin (FERM) domain of talin to the conserved WxxxNP(I/L)Y motif of the β-integrin tail permits additional weaker interactions between talin and the membrane-proximal region of the tail that trigger integrin activation, probably through the disruption of inhibitory interactions between α- and β-subunit cytoplasmic tails.
50. TLN1 up-regulates the activity of ITGB4 [receptor] by binding.
  Evidence (PMID 19118207; Mus musculus, blood platelet): Over the past 10 years, the binding of talin to the cytoplasmic tail of integrin-β subunits has been established to have a key role in integrin activation. Binding of the phosphotyrosinebinding (PTB)-domain-like subdomain of the protein 4.1, ezrin, radixin, moesin (FERM) domain of talin to the conserved WxxxNP(I/L)Y motif of the β-integrin tail permits additional weaker interactions between talin and the membrane-proximal region of the tail that trigger integrin activation, probably through the disruption of inhibitory interactions between α- and β-subunit cytoplasmic tails.
51. TLN1 up-regulates the activity of A6/b1 integrin (complex) [receptor] by binding.
  Evidence (PMID 19118207; Mus musculus, blood platelet): Over the past 10 years, the binding of talin to the cytoplasmic tail of integrin-β subunits has been established to have a key role in integrin activation. Binding of the phosphotyrosinebinding (PTB)-domain-like subdomain of the protein 4.1, ezrin, radixin, moesin (FERM) domain of talin to the conserved WxxxNP(I/L)Y motif of the β-integrin tail permits additional weaker interactions between talin and the membrane-proximal region of the tail that trigger integrin activation, probably through the disruption of inhibitory interactions between α- and β-subunit cytoplasmic tails.
52. TLN1 up-regulates the activity of ITGB1 [receptor] by binding.
  Evidence (PMID 19118207; Mus musculus, blood platelet): Over the past 10 years, the binding of talin to the cytoplasmic tail of integrin-β subunits has been established to have a key role in integrin activation. Binding of the phosphotyrosinebinding (PTB)-domain-like subdomain of the protein 4.1, ezrin, radixin, moesin (FERM) domain of talin to the conserved WxxxNP(I/L)Y motif of the β-integrin tail permits additional weaker interactions between talin and the membrane-proximal region of the tail that trigger integrin activation, probably through the disruption of inhibitory interactions between α- and β-subunit cytoplasmic tails.
53. TLN1 up-regulates the activity of Av/b3 integrin (complex) [receptor] by binding.
  Evidence (PMID 19118207; Mus musculus, blood platelet): Over the past 10 years, the binding of talin to the cytoplasmic tail of integrin-β subunits has been established to have a key role in integrin activation. Binding of the phosphotyrosinebinding (PTB)-domain-like subdomain of the protein 4.1, ezrin, radixin, moesin (FERM) domain of talin to the conserved WxxxNP(I/L)Y motif of the β-integrin tail permits additional weaker interactions between talin and the membrane-proximal region of the tail that trigger integrin activation, probably through the disruption of inhibitory interactions between α- and β-subunit cytoplasmic tails.
54. TLN1 up-regulates the activity of A1/b1 integrin (complex) [receptor] by binding.
  Evidence (PMID 19118207; Mus musculus, blood platelet): Over the past 10 years, the binding of talin to the cytoplasmic tail of integrin-β subunits has been established to have a key role in integrin activation. Binding of the phosphotyrosinebinding (PTB)-domain-like subdomain of the protein 4.1, ezrin, radixin, moesin (FERM) domain of talin to the conserved WxxxNP(I/L)Y motif of the β-integrin tail permits additional weaker interactions between talin and the membrane-proximal region of the tail that trigger integrin activation, probably through the disruption of inhibitory interactions between α- and β-subunit cytoplasmic tails.
55. AKT (protein family: AKT1, AKT2, AKT3) destabilizes FOXO3 [nuclear factor] by phosphorylation at Ser253 (APRRRAVsMDNSNKY), Thr32 (QSRPRSCtWPLQRPE), Ser315 (DFRSRTNsNASTVSG).
  Evidence (PMID 19951971): AKT phosphorylates FOXO3a at three conserved sites (Thr32, Ser253 and Ser315), therefore creating binding sites for the 14-3-3 chaperone proteins and leading to the active export of FOXO3a to the cytoplasm where it is targeted for proteasomal degradation.
56. AKT (protein family) down-regulates the activity of FOXO3 [nuclear factor] by phosphorylation at Ser315 (DFRSRTNsNASTVSG), Ser253 (APRRRAVsMDNSNKY), Thr32 (QSRPRSCtWPLQRPE).
  Evidence (PMID 19188143; Homo sapiens, breast cancer cell, prostate gland cancer cell, leukemia cell, glioblastoma cell): Akt-dependent phosphorylation of foxo3a (thr32, ser253, and ser315 for human foxo3) enhances foxo3a/14?3?3 Interaction and promotes foxo3a nuclear export to the cytoplasm, resulting in the repression of foxo3a transcriptional function
  Evidence (PMID 19188143; Homo sapiens, breast cancer cell, prostate gland cancer cell, leukemia cell, glioblastoma cell): Akt-dependent phosphorylation of foxo3a (thr32, ser253, and ser315 for human foxo3) enhances foxo3a/14-3-3 Interaction and promotes foxo3a nuclear export to the cytoplasm, resulting in the repression of foxo3a transcriptional function
57. AKT (protein family) up-regulates the activity of ELK1 [nuclear factor] by phosphorylation.
  Evidence (PMID 22085529; Homo sapiens): Both mitogen-activated protein kinase (MAPK)/extracellular-signal-regulated kinases (ERK) 1/2 and phosphatidylinositide-3-OH kinase (PI3K)/Akt pathways regulate activation of E-twenty-six (ETS)-like transcription factor 1 (Elk-1) in U138 glioblastoma cells. The phosphatidylinositide-3-OH kinase (PI3K)/Akt pathway was also involved in the Elk-1 activation. Activation of the Elk-1 led to an increased survival and a proliferative response with the EGF stimulation in the U138 glioblastoma cells.
58. YAP1 (Transcriptional coactivator YAP1) [nuclear factor] up-regulates the activity of TEAD (protein family) [nuclear factor] by binding.
  Evidence (PMID 23431053; Homo sapiens): YAP/TAZ do not contain intrinsic DNA-binding domains but instead bind to the promoters of target genes by interacting with DNA-binding transcription factors. YAP/TAZ mainly bind to the transcription factors TEAD1–4 to regulate genes involved in cell proliferation and cell death
59. SOS1 (Son of sevenless homolog 1) up-regulates the activity of HRAS as a guanine nucleotide exchange factor.
  Evidence (PMID 23132018; Homo sapiens): The enhancement of H-Ras GTP levels induced by oncogenic K-Ras was abrogated when the expression of endogenous Sos was suppressed, implicating Sos as an essential intermediate in the cross talk between oncogenic K-Ras and WT H-Ras.
60. ILK (Scaffold protein ILK) up-regulates the activity of AKT (protein family) by phosphorylation at Ser473 (RPHFPQFsYSASGTA).
  Evidence (PMID 11313365; in vitro): ILK Phosphorylates PKB/Akt on Serine 473 To become fully activated, PKB/Akt requires phosphorylation at two sites, threonine 308 and serine 473, in a phosphatidylinositol (PI) 3-kinase-dependent manner.
61. FOXO3 (Forkhead box protein O3) [nuclear factor] up-regulates Apoptosis (phenotype) (indirect).
  Evidence (PMID 14976264; Homo sapiens, HEK-293 cell): Sirt1 inhibited foxo3's ability to induce cell death.
62. FOXO3 [nuclear factor] up-regulates the quantity of CDKN1B by transcriptional regulation.
  Evidence (PMID 10783894; Mus musculus, NIH-3T3-A14 cell): AFX transcriptionally activates p27kip1, resulting in increased protein levels.
63. ELK1 (ETS domain-containing protein Elk-1) [nuclear factor] up-regulates Cell_growth (phenotype) (indirect).
  Evidence (PMID 23426362; Homo sapiens): AR required ELK1 to up-regulate a major subset of its target genes that was strongly and primarily enriched for cell growth functions
64. HRAS (GTPase HRas) up-regulates RAF1 by binding.
  Evidence (PMID 9020159; Homo sapiens): We have examined whether the other two members of the Raf family, A-Raf and B-Raf, are regulated in a similar way to Raf-1. A-Raf behaves like Raf-1, being weakly activated by oncogenic Ras more strongly activated by oncogenic Src, and these signals synergize to give maximal activation. B-Raf by contrast is strongly activated by oncogenic Ras alone and is not activated by oncogenic Src.
  Evidence (PMID 21779497; Homo sapiens): The first RAS effector pathway to be identified was the RAF-MEK-ERK pathway. This pathway is an essential, shared element of mitogenic signaling involving tyrosine kinase receptors, leading to a wide range of cellular responses, including growth, differentiation, inflammation, and apoptosis.23 The RAF family of proteins (Raf-1, A-Raf, and B-Raf) is serine/threonine kinases that bind to the effector region of RAS-GTP, thus inducing translocation of the protein to the plasma membrane.
65. CDKN1B (Cyclin-dependent kinase inhibitor 1B) down-regulates the activity of CyclinE/CDK2 (complex) by binding.
  Evidence (PMID 17409098; Homo sapiens): P27, an important cell cycle regulator, blocks the g(1)/s transition in cells by binding and inhibiting cdk2/cyclin a and cdk2/cyclin e complexes (cdk2/e).
66. RAF1 (RAF proto-oncogene serine/threonine-protein kinase) up-regulates the activity of MEK1/2 (protein family) by phosphorylation.
  Evidence (PMID 11018021; Homo sapiens, ovary): The best characterized Raf substrates are MEK1 and MEK2. The activation of MEK1/2 by Raf is required to mediate many of the cellular responses to Raf activation, suggesting that MEK1/2 are the dominant Raf effector proteins.
67. CyclinE/CDK2 (complex: CCNE2, CDK2) up-regulates G1/S_transition (phenotype) (indirect).
  Evidence (PMID 21524151; Homo sapiens): In its hypophosphorylated state, pRb binds transcription factors of the E2F family which are required for cell cycle progression. As the level of CyclinD/Cdk4/6 complexes increases, pRb becomes phosphorylated and progression through G1 occurs. At a critical level of phosphorylation, E2F is released from pRb. This activates the transcription of CyclinE which complexes with Cdk2 to fully release pRb repression by further phosphorylation, establishing a positive feedback loop. E2F further promotes the transcription of S-phase genes. Thus, CyclinD/Cdk4/6 and CyclinE/Cdk2 together regulate S-phase entry via phosphorylating pRb, which controls pRb binding to E2F
68. MEK1/2 (protein family: MAP2K2, MAP2K1) up-regulates ERK1/2 (protein family) by phosphorylation.
  Evidence (PMID 11971971; Homo sapiens): Mapk1 is phosphorylated by map2k1/mek1 and map2k2/mek2 on thr-185 and tyr-187 in response to external stimuli like insulin or ngf. Both phosphorylations are required for activity.
69. ERK1/2 (protein family: MAPK3, MAPK1) up-regulates ELK1 [nuclear factor] by phosphorylation at Ser389 (LSPIAPRsPAKLSFQ), Ser324 (RDLELPLsPSLLGGP), Thr336 (GGPGPERtPGSGSGS), Ser383 (IHFWSTLsPIAPRSP), Ser422 (LSTPVVLsPGPQKP).
  Evidence (PMID 7889942; Homo sapiens): Erki phosphorylates five c-terminal sites in elk-i (s324, t336, s383, s389 and s422) with varying degrees of efficiency.
  Evidence (PMID 7618106; Homo sapiens): The tcf protein elk-1 is phosphorylated by the jnk and erk groups of mitogen-activated protein (map) kinases causing increased dna binding, ternary complex formation, and transcriptional activation

Genes: AKT1, AKT2, AKT3, ALK, AXL, CCNE2, CDK2, CDKN1B, CSF1R, DDR1, DDR2, DOK1, EGFR, ELK1, EPHA1, EPHA2, EPHA3, EPHA4, EPHA5, EPHA6, EPHA7, EPHA8, EPHB1, EPHB2, EPHB3, EPHB4, ERBB2, ERBB3, ERBB4, FERMT1, FERMT2, FERMT3, FGFR1, FGFR2, FGFR3, FGFR4, FLT1, FLT3, FLT4, FOXO3, GRB2, HRAS, IGF1R, ILK, INSR, INSRR, ITGA1, ITGA6, ITGAV, ITGB1, ITGB1BP1, ITGB3, ITGB4, KDR, KIT, LATS1, LATS2, LMTK1, LMTK2, LTK, MAP2K1, MAP2K2, MAPK1, MAPK3, MERTK, MET, MST1R, MUSK, NTRK1, NTRK2, NTRK3, PDGFRA, PDGFRB, PIK3CA, PIK3R1, PTK2, PTK7, PXN, RAF1, RET, ROR1, ROR2, ROS1, RYK, SOS1, SRC, TEAD1, TEAD2, TEAD3, TEAD4, TEK, TIE1, TLN1, TYRO3, WWTR1, YAP1